Organism: Shewanella sp. (strain MR-4)

Sub-pathway: D-glyceraldehyde 3-phosphate and glycerone phosphate from D-glucose
Step 2 of 4: Glucose-6-phosphate isomerase, gene pgi (Shewmr4_2968), UniProt Q0HFX8, EC 5.3.1.9
  alpha-D-glucose 6-phosphate = beta-D-fructose 6-phosphate [RHEA:11816]
  Location: Cytoplasm
  Evidence for the pathway: by sequence model

Sub-pathway: D-glyceraldehyde 3-phosphate from glycerone phosphate
Step 1 of 1: Triosephosphate isomerase, gene tpiA (Shewmr4_1022), UniProt Q0HLG5, EC 5.3.1.1
  D-glyceraldehyde 3-phosphate = dihydroxyacetone phosphate [RHEA:18585]
  Location: Cytoplasm
  Evidence for the pathway: by sequence model

Sub-pathway: pyruvate from D-glyceraldehyde 3-phosphate
Step 2 of 5: Phosphoglycerate kinase, gene pgk (Shewmr4_0775), UniProt Q0HM62, EC 2.7.2.3
  (2R)-3-phosphoglycerate + ATP = (2R)-3-phospho-glyceroyl phosphate + ADP [RHEA:14801]
  Location: Cytoplasm
  Evidence for the pathway: by sequence model
Step 3 of 5: 2,3-bisphosphoglycerate-independent phosphoglycerate mutase, gene gpmI (Shewmr4_0045), UniProt Q0HP91, EC 5.4.2.12
  (2R)-2-phosphoglycerate = (2R)-3-phosphoglycerate [RHEA:15901]
  Cofactors: Mn(2+)
  Evidence for the pathway: by sequence model
Step 4 of 5: Enolase, gene eno (Shewmr4_1115), UniProt Q0HL72, EC 4.2.1.11
  (2R)-2-phosphoglycerate = phosphoenolpyruvate + H2O [RHEA:10164]
  Cofactors: Mg(2+)
  Location: Cytoplasm. Secreted. Cell surface
  Function: Catalyzes the reversible conversion of 2-phosphoglycerate (2-PG) into phosphoenolpyruvate (PEP). It is essential for the degradation of carbohydrates via glycolysis.
  Evidence for the pathway: by sequence model

Pathway: glycolysis (carbohydrate degradation) in Shewanella sp. (strain MR-4).
